Text mining of the figure suggests these Homo sapiens genes: SAV1, MST1, LATS1, LATS2, WNT5A, WNT5B
Text mining of the figure suggests these Mus musculus genes: Sav1, Mst1, Lats1, Lats2, Tead1, Tead2, Tead4, Tead3, Wnt5a, Wnt5b

Caption: The canonical Hippo pathway and its pharmaceutical inhibitors. Various extracellular signals including mechanical stress, cellular contact, hormones and growth factors activates Hippo signaling cascades that through serial phosphorylations involving block of kinases inhibits nuclear translocation of transcriptional co-activator YAP/TAZ and consequently their involvement in the regulation of gene transcription. When Hippo pathway is inactive, YAP/TAZ translocates to the nucleus, associates with TEAD family of transcription factors and participates in the regulation of target genes expression. Inhibitors that target important pathway components are indicated in red. References are included in the main text.
Paper: Current Opportunities for Targeting Dysregulated Neurodevelopmental Signaling Pathways in Glioblastoma. Danijela Drakulic, et al. Cells. 2022 Aug;11(16):2530. PMC9406959, F7
Pathway figure: Current Opportunities for Targeting Dysregulated Neurodevelopmental Signaling Pathways in Glioblastoma
